Alterations in the BCR signaling pathway
An integrative Bayesian network approach to highlight key drivers in systemic lupus erythematosus. Samaneh Maleknia, et al. Arthritis Res Ther. 2020;22:156. PMC7310461, F5

The alterations in the BCR signaling pathway. The schematic figure of the BCR signaling pathway in KEGG (a), and the BCR signaling pathway alterations based on calculated final criteria (b). The color and size of nodes reflect the values and the absolute values of the μ∗(βf), respectively, and it is equivalent to the upregulation or downregulation of genes. Moreover, the color of the edges reflects the values of the μ∗(βf), respectively, and it is equivalent to the increasing or decreasing biological function

Text mining of the figure suggests these Homo sapiens genes: NPAT, LILRB5, LILRA1, SOS1, LILRA2, SOS2, RASGRP3, GRB2, LILRA3, KRAS, PLCG2, HRAS, RAF1, LILRA4, SYK, LILRA6, BLNK, LILRB1, PRKCB, LILRB2, DAPP1, LYN, BTK, FOS, CARD11, LILRB4, BCL10, RELA, JUN, NFKBIA, NFKBIB, NFKBIE, CD22, INPPL1, RAC1, CD72, CD79A, VAV2, MALT1, IKBKG, NFKB1, RAC2, IKBKB, CD79B, FCGR2B, VAV3, RAC3, PIK3CA, NFATC1, NFATC2, NFATC3, IFITM1, PPP3CB, PIK3CB, CD19, PPP3CC, PIK3CD, PIK3R1, GSK3B, CD81, PPP3R1, PIK3R2, CHUK, PPP3R2, CR2, PIK3R3
